Relations of Homo sapiens AHCY in HumanCyc, through Pathway Commons
Pathway Commons derived these pairs by rule from the database's reactions. Any PMIDs belong to those reactions, and may not test the pair.

AHCY catalyses a step that follows the step catalysed by ALKBH8 [PMID 9586999, 12590576, 15024124, 18769049, 20123966, 20308323]; ASMT [PMID 2596825, 7989373, 8397829, 8574683, 9586999, 12590576 and 3 more]; CARM1 [PMID 17218272, 18769049]; CMTR1 [PMID 18769049, 20713356]; CMTR2 [PMID 18769049, 21310715]; COMT [PMID 1847521, 2596825, 6693904, 7057187, 7082642, 7703232 and 10 more]; COQ3 [PMID 10777520, 18769049]; COQ5 [PMID 18769049]; DIMT1 [PMID 18769049]; DNMT1 [PMID 18769049]; DNMT3A [PMID 18769049]; DNMT3B [PMID 18769049]; EMG1 [PMID 18769049]; GAMT [PMID 2001229, 2596825, 8651275, 9586999, 12590576, 15024124 and 1 more]; GNMT [PMID 1711890, 2596825, 7305945, 9586999, 10843803, 11810299 and 4 more]; HNMT [PMID 1711890, 2596825, 7305945, 7943261, 8145732, 9586999 and 5 more]; ICMT [PMID 9586999, 12590576, 12750467, 14660603, 14966563, 15024124 and 13 more]; INMT [PMID 2596825, 2897456, 3350800, 9586999, 10552930, 12590576 and 2 more]; LCMT2 [PMID 18769049]; METTL1 [PMID 18769049]; METTL14 [PMID 18769049]; METTL3 [PMID 18769049]; N6AMT1 [PMID 9586999, 12590576, 15024124, 18539146, 18769049, 21193388]; NNMT [PMID 1711890, 2596825, 7305945, 8182091, 8575745, 9586999 and 6 more]; NSUN2 [PMID 17071714, 18769049].
AHCY catalyses a step that follows the step catalysed by NTMT1 [PMID 18769049, 20481588]; PCMT1 [PMID 1556110, 3365422, 3571226, 3624258, 3941079, 7592526 and 5 more]; PEMT [PMID 3057511, 9586999, 10100195, 11420179, 12590576, 15024124 and 1 more]; PNMT [PMID 2596825, 3372503, 9586999, 11900856, 12590576, 13863458 and 2 more]; PRMT1 [PMID 9545638, 9586999, 11029009, 12590576, 15024124, 18657504 and 2 more]; PRMT2 [PMID 18769049, 19405910]; PRMT3 [PMID 9586999, 9642256, 10899106, 12590576, 15024124, 15473865 and 2 more]; PRMT5 [PMID 11152681, 18769049]; PRMT6 [PMID 11724789, 18769049]; PRMT7 [PMID 15044439, 18769049]; PRMT8 [PMID 17925405, 18769049]; PRMT9 [PMID 18769049, 25737013]; RNMT [PMID 10347220, 18769049]; TFB1M [PMID 18769049]; TFB2M [PMID 18769049]; TOMT [PMID 7057187, 9586999, 10581325, 12590576, 15024124, 18769049 and 3 more]; TPMT [PMID 657528, 2585022, 2758725, 4304985, 7682415, 8316220 and 15 more]; TRDMT1 [PMID 16424344, 18769049]; TRMT1 [PMID 18769049]; TRMT112 [PMID 9586999, 12590576, 15024124, 18539146, 18769049, 20123966 and 1 more]; TRMT2A [PMID 18769049]; TRMT2B [PMID 18769049]; TRMT44 [PMID 9586999, 12590576, 15024124, 18769049]; TRMT5 [PMID 18769049]; TRMT61A [PMID 18769049].
AHCY catalyses a step that follows the step catalysed by TRMT61B [PMID 18769049]; TYW3 [PMID 18769049]; WDR4 [PMID 18769049].
AHCY catalyses a step that precedes the step catalysed by ADA [PMID 2596825, 6947796, 12381379, 12590576, 15016824, 18769049]; ADK [PMID 970863, 2596825, 12590576, 18769049].